Possible Homo sapiens genes, matched automatically to the figure's text: SLC26A4

Caption: . Carotenoid biosynthetic pathway in plants. The enzymes and carotenoids in black boxes were analyzed in this study. GGDP, geranylgeranyl diphosphate; PSY, phytoene synthase; PDS, phytoene desaturase; ZDS, ξ-carotene desaturase; LCYB, lycopene ß-cyclase; LCYE, lycopene ε-cyclase; CHXB, ß-ring carotene hydroxylase; CHXE, ε-ring carotene hydroxylase; ZEP, zeaxanthin epoxidase; NCED, 9-cis epoxycarotenoid dioxygenase.
Paper: Molecular characterization of carotenoid biosynthetic genes and carotenoid accumulation in Scutellaria baicalensis Georgi. Pham Anh Tuan, et al. EXCLI J. 2015;14:146-157. PMC4556017, F1
Pathway figure: Molecular characterization of carotenoid biosynthetic genes and carotenoid accumulation in Scutellaria baicalensis Georgi
